# ZTTK syndrome
KEGG disease H01769
Category: Congenital malformation

ZTTK syndrome is an intellectual disability syndrome characterized by intellectual disability and/or developmental delay, malformations of the cerebral cortex, epilepsy, vision problems, musculoskeletal abnormalities, and congenital malformations. Several studies have reported that deleterious variants in SON gene are associated with this disease.

[Genes]
* SON (SON DNA and RNA binding protein)

[Classification]
* Human diseases in ICD-11 classification > 20 Developmental anomalies > LD90  Conditions with disorders of intellectual development as a relevant clinical feature

[Cross-references]
* ICD-11: LD90.Y
* OMIM: 617140

[References]
* Kim JH et al. De Novo Mutations in SON Disrupt RNA Splicing of Genes Essential for Brain Development and Metabolism, Causing an Intellectual-Disability Syndrome. Am J Hum Genet 99:711-9 (2016) doi:10.1016/j.ajhg.2016.06.029
* Tokita MJ et al. De Novo Truncating Variants in SON Cause Intellectual Disability, Congenital Malformations, and Failure to Thrive. Am J Hum Genet 99:720-7 (2016) doi:10.1016/j.ajhg.2016.06.035
* Takenouchi T et al. Establishing SON in 21q22.11 as a cause a new syndromic form of intellectual disability: Possible contribution to Braddock-Carey syndrome phenotype. Am J Med Genet A 170:2587-90 (2016) doi:10.1002/ajmg.a.37761
